# 4,5-DOPA dioxygenase extradiol
KEGG ortholog K15777
Symbol: DODA
EC: 1.13.11.-

Reactions catalysed
- 3,4-Dihydroxy-L-phenylalanine + Oxygen <=> 4,5-seco-Dopa (R08836)

Pathways
- Betalain biosynthesis (map00965)
- Metabolic pathways (map01100)
- Biosynthesis of secondary metabolites (map01110)

Modules
- Betacyanin biosynthesis, L-tyrosine => amaranthin (M00961)

Genes in model organisms
- Arabidopsis thaliana (thale cress): LigB
- Escherichia coli K-12 MG1655: ygiD
- Oryza sativa japonica (Japanese rice): 4324833, 4325095
- Pseudomonas aeruginosa PAO1: PA2839

References
- Christinet L et al. Characterization and functional identification of a novel plant 4,5-extradiol dioxygenase involved in betalain pigment biosynthesis in Portulaca grandiflora. Plant Physiol 134:265-74 (2004) doi:10.1104/pp.103.031914
- Gandia-Herrero F and Garcia-Carmona F. Escherichia coli protein YgiD produces the structural unit of plant pigments betalains: characterization of a prokaryotic enzyme with DOPA-extradiol-dioxygenase activity. Appl Microbiol Biotechnol 98:1165-74 (2014) doi:10.1007/s00253-013-4961-3
